UDP-3-O-[(3R)-3-hydroxy-13-methyltetradecanoyl]-N-acetyl-alpha-D-glucosamine (cpd46184) in ModelSEED biochemistry

formula C32H53N3O19P2, charge -2, mass 845.727; SMILES CC(=O)N[C@H]1[C@@H](OP(=O)([O-])OP(=O)([O-])OC[C@H]2O[C@@H](n3ccc(=O)[nH]c3=O)[C@H](O)[C@@H]2O)O[C@H](CO)[C@@H](O)[C@@H]1OC(=O)C[C@H](O)CCCCCCCCCC(C)C; InChIKey VQCUVZYHLNGDRZ-XXHQHALUSA-L

MetaCyc CPD-24235

Formed in:
- UDP-N-acetylglucosamine + a (3R)-3-hydroxy-13-methyltetradecanoyl-[acp] <=> ACP + UDP-3-O-[(3R)-3-hydroxy-13-methyltetradecanoyl]-N-acetyl-alpha-D-glucosamine (rxn57948)
Consumed in:
- H2O + UDP-3-O-[(3R)-3-hydroxy-13-methyltetradecanoyl]-N-acetyl-alpha-D-glucosamine <=> Acetate + UDP-3-O-[(3R)-3-hydroxy-13-methyltetradecanoyl]-alpha-D-glucosamine (rxn60277)